2-deoxy-D-ribose 1-phosphate degradation in Staphylococcus aureus (strain USA300 / TCH1516)

Class: Carbohydrate degradation

Sub-pathway: D-glyceraldehyde 3-phosphate and acetaldehyde from 2-deoxy-alpha-D-ribose 1-phosphate
Step 1 of 2: Phosphopentomutase, gene deoB (USA300HOU_0151), UniProt A8YZ65, EC 5.4.2.7
  2-deoxy-alpha-D-ribose 1-phosphate = 2-deoxy-D-ribose 5-phosphate [RHEA:27658]
  alpha-D-ribose 1-phosphate = D-ribose 5-phosphate [RHEA:18793]
  Cofactors: Mn(2+)
  Location: Cytoplasm
  Evidence for the pathway: by sequence model
